UMP biosynthesis via de novo pathway in Variovorax paradoxus (strain S110)

Class: Pyrimidine metabolism

Sub-pathway: (S)-dihydroorotate from bicarbonate
Step 2 of 3: Aspartate carbamoyltransferase catalytic subunit, gene pyrB (Vapar_4614), UniProt C5CL68, EC 2.1.3.2
  carbamoyl phosphate + L-aspartate = N-carbamoyl-L-aspartate + phosphate + H(+) [RHEA:20013]
  Function: Catalyzes the condensation of carbamoyl phosphate and aspartate to form carbamoyl aspartate and inorganic phosphate, the committed step in the de novo pyrimidine nucleotide biosynthesis pathway.
  Evidence for the pathway: by sequence model
Step 3 of 3: Dihydroorotase, gene pyrC (Vapar_0854), UniProt C5CMK6, EC 3.5.2.3
  (S)-dihydroorotate + H2O = N-carbamoyl-L-aspartate + H(+) [RHEA:24296]
  Cofactors: Zn(2+)
  Function: Catalyzes the reversible cyclization of carbamoyl aspartate to dihydroorotate.
  Evidence for the pathway: by sequence model

Sub-pathway: UMP from orotate
Step 2 of 2: Orotidine 5'-phosphate decarboxylase, gene pyrF (Vapar_5082), UniProt C5CQB2, EC 4.1.1.23
  orotidine 5'-phosphate + H(+) = UMP + CO2 [RHEA:11596]
  Evidence for the pathway: by sequence model
